Disease: Triokinase and FMN cyclase deficiency syndrome
KEGG disease H02727
Category: Inherited metabolic disorder

Triokinase and FMN cyclase deficiency syndrome (TKFCD) is a multisystem disease variably including cataracts, developmental delay, liver dysfunction, cerebellar hypoplasia, and fatal cardiomyopathy with lactic acidosis. TKFC encodes a bifunctional enzyme involved in fructose metabolism through its glyceraldehyde kinase activity and in the generation of riboflavin cyclic 4',5'-phosphate (cyclic FMN) through an FMN lyase domain.

Genes:
* TKFC (triokinase and FMN cyclase)

Classification:
* Human diseases in ICD-11 classification > 05 Endocrine, nutritional or metabolic diseases > Metabolic disorders > Inborn errors of metabolism > 5C5Y  Other specified inborn errors of metabolism

Cross-references:
* ICD-11: 5C5Y
* OMIM: 618805

References:
* Wortmann SB et al. Bi-allelic Variants in TKFC Encoding Triokinase/FMN Cyclase Are Associated with Cataracts and Multisystem Disease. Am J Hum Genet 106:256-263 (2020) doi:10.1016/j.ajhg.2020.01.005
